Organism: Homo sapiens
Source: scConnect, family

Members (13):
1. PLCB1, PLCB2, PLCB3, PLCB4, PLCD1, PLCD3, PLCD4, PLCE1, PLCG1, PLCG2, PLCH1, PLCH2, PLCZ1

Category: Phosphoinositide-specific phospholipase C